UBQLN1: innate immunity interactions
Curated in InnateDB. Organism: Homo sapiens.

HERC3 interacts with UBQLN1 (physical association). anti tag coimmunoprecipitation, embryonic kidney cell line, PMID 18535780; affinity chromatography technology, PMID 18535780
MTOR interacts with UBQLN1 (physical association). two hybrid, PMID 11853878; pull down, fibroblast, kidney, PMID 11853878; anti tag coimmunoprecipitation, fibroblast, kidney, PMID 11853878; affinity chromatography technology, PMID 11853878
UBQLN1 interacts with TICAM1 (physical association). anti tag coimmunoprecipitation, epithelial cell, embryonic kidney cell line, PMID 21695056; affinity chromatography technology, PMID 21695056
UBQLN1 interacts with TLR4 (physical association). two hybrid, PMID 21695056